Ortholog: arabinonate dehydratase
KEGG ortholog K26399
EC: 4.2.1.5
